Signalling family: Signaling by Midkine
Organism: Homo sapiens
Source: CellPhoneDB v5

Ligand -> receptor pairs (+ joins subunits):
MDK -> PTPRZ1 (ligand-receptor; PMID 10212223)
MDK -> ALK (ligand-receptor)

Ligand-side genes: MDK (Midkine)
Receptor genes: ALK (ALK tyrosine kinase receptor); PTPRZ1 (Receptor-type tyrosine-protein phosphatase zeta)